Relations of Homo sapiens TYW1B in Comparative Toxicogenomics Database, through Pathway Commons

TYW1B is affected by Licochalcone B [PMID 33647349]; N(alpha)-methyl-L-tryptophan [PMID 31054353]; acrylamide [PMID 32763439]; aflatoxin B1 [PMID 30157460]; benzo[a]pyrene [PMID 27901495]; sodium arsenite [PMID 25879800]; sunitinib [PMID 31533062]; urethane [PMID 28818685].